Candidate Homo sapiens genes, from OCR of the figure and alias matching: FGF23, FGF19, FGF17, GDF6, FGF16, FGF18, MAPK1, GDF2, BMP10, FGF22, FGF9, FGF21, FGF4, FGF2, MAPK3, FGF10, GDF1, BMP15, GDF3, BMP7, SMAD1, FGF11, FGF12, FGF3, FGF6, FGF20, BMP8A, BMP8B, BMP6, BMP1, FGF7, FGF1, FGF8, PAX6, GDF7, GDF5, BMP5, MAD1L1, FGF5, FGF14, BMP4, BMP2, TIPARP, FGF13, BMP3

Caption: Scheme of the functional role of FGF signaling in neural specification of hESCs. Along neuroectoderm specification of hESCs, FGFs and BMPs regulate PAX6 transcription through parallel pathways besides potential convergence on SMAD1. FGFs mainly activate the ERK1/2-PARP-1 pathway to activate the transcription of PAX6, hence neural specification.
Paper: Fibroblast Growth Factor (FGF) regulates human neuroectoderm specification through ERK1/2-PARP-1 pathway. Youngdong Yoo, et al. Stem Cells. ;29(12):1975-1982. PMC3229919, Figure 6
Pathway figure: FGF signaling in neural specification of hESCs
